Relations of Homo sapiens NPIPB7 in Comparative Toxicogenomics Database, through Pathway Commons
This database curates links between chemicals and genes. Its gene-to-gene pairs are inferred by rule, often only because both genes are linked to the same chemical, so the cited papers may not show a direct effect.

NPIPB7 has its expression controlled by INS [PMID 28628672].
NPIPB7 is affected by 17beta-estradiol [PMID 22574217]; 3-isobutyl-1-methyl-7H-xanthine [PMID 28628672]; 4,4'-sulfonyldiphenol [PMID 28628672]; bisphenol F [PMID 28628672]; dexamethasone [PMID 28628672]; ethylparaben [PMID 37690743]; formaldehyde [PMID 20655997]; indometacin [PMID 28628672].